Relations of Homo sapiens MIR329-2 in Comparative Toxicogenomics Database, through Pathway Commons

MIR329-2 is affected by benzo[a]pyrene [PMID 27901495]; methylisothiazolinone [PMID 31629900].